Pathway figure: Growth hormone (GH)—insulin-like growth factor I (IGF1) pathway and its signaling cascade, which involves PI(3)K and Akt, can modulate longevity and cancer in model systems
Paper: Adult Stem Cells and Diseases of Aging. Lisa B. Boyette, et al. J Clin Med. 2014 Mar;3(1):88-134. PMC3992297, F4

Caption: The growth hormone (GH)—insulin-like growth factor I (IGF1) pathway and its signaling cascade, which involves PI(3)K and Akt, can modulate longevity and cancer in model systems. Calorific restriction inhibits GH-IGF1 signaling and can also inhibit mTOR and activate AMP-activated protein kinase (AMPK) and sirtuin 1 (SIRT1). Interactions between components of these pathways, and with SIRT1, remain incompletely understood. The role of SIRT1 in modulating mammalian ageing has not been demonstrated, and it seems to have a dual role in cancer. DNA repair systems and DNA damage checkpoints prevent the DNA damage accumulation that contributes to cancer and ageing, although possibly through different cellular mechanisms. Reprinted by permission from Macmillan Publishers Ltd.: Nature Reviews Cancer [], copyright 2013.
